Organism: Psychromonadaceae/Aeromonadales
Source: RegPrecise 3
Regulator type: RNA regulatory element
Genomes: Moritella sp. PE36 (14 genes); Psychromonas sp. CNPT3 (12 genes); Psychromonas ingrahamii 37 (14 genes); Aeromonas hydrophila subsp. hydrophila ATCC 7966 (9 genes); Aeromonas salmonicida subsp. salmonicida A449 (9 genes); Tolumonas auensis DSM 9187 (9 genes)

Regulated gene orthologs, most conserved first:
- thiC (Thiamin biosynthesis protein ThiC): 6 of 6 genomes (PE36_24113, PCNPT3_13027, Ping_0360, AHA_0439, ASA_3905, Tola_1074)
- thiF (Sulfur carrier protein adenylyltransferase ThiF): 6 of 6 genomes (PE36_24103, PCNPT3_13017, Ping_0362, AHA_0441, ASA_3903, Tola_1076)
- thiS (Sulfur carrier protein ThiS): 6 of 6 genomes (PE36_24098, PCNPT3_13012, Ping_0363, AHA_0442, ASA_3902, Tola_1077)
- thiG (Thiazole biosynthesis protein ThiG): 6 of 6 genomes (PE36_24093, PCNPT3_13007, Ping_0364, AHA_0443, ASA_3901, Tola_1078)
- thiH (Thiazole biosynthesis protein ThiH): 6 of 6 genomes (PE36_24088, PCNPT3_13002, Ping_0365, AHA_0444, ASA_3900, Tola_1079)
- thiDE (Phosphomethylpyrimidine kinase (EC 2.7.4.7) / Thiamin-phosphate pyrophosphorylase (EC 2.5.1.3)): 5 of 6 genomes (PE36_24108, PCNPT3_13022, Ping_0361, AHA_0440, ASA_3904)
- thiD (Phosphomethylpyrimidine kinase (EC 2.7.4.7)): 4 of 6 genomes (PE36_01105, PCNPT3_06913, Ping_2378, Tola_0217)
- thiB (Thiamin ABC transporter, substrate-binding component): 4 of 6 genomes (PE36_22360, Ping_0385, AHA_0876, ASA_3415)
- thiP (Thiamin ABC transporter, transmembrane component): 4 of 6 genomes (PE36_22365, Ping_0386, AHA_0875, ASA_3416)
- thiQ (Thiamin ABC transporter, ATPase component): 4 of 6 genomes (PE36_22370, Ping_0387, AHA_0874, ASA_3417)
- thiZ (Hydroxymethylpyrimidine ABC transporter, ATPase component): 3 of 6 genomes (PE36_01110, PCNPT3_06918, Ping_2377)
- thiX (Hydroxymethylpyrimidine ABC transporter, transmembrane component): 3 of 6 genomes (PE36_01115, PCNPT3_06923, Ping_2376)
- thiY (Hydroxymethylpyrimidine ABC transporter, substrate-binding component): 3 of 6 genomes (PE36_01120, PCNPT3_06928, Ping_2375)
- tenA (Thiaminase II (EC 3.5.99.2)): 3 of 6 genomes (PE36_01125, PCNPT3_06933, Ping_2374)
- thiM (Hydroxyethylthiazole kinase (EC 2.7.1.50)): 2 of 6 genomes (PCNPT3_06938, Tola_0219)
- thiE (Thiamin-phosphate pyrophosphorylase (EC 2.5.1.3)): 1 of 6 genomes (Tola_0218)

Regulog: TPP - Psychromonadaceae/Aeromonadales
Biological process: Thiamine biosynthesis
Effector: Thiamine pyrophosphate
Regulator family: RF00059
